4-nitrophenol
Oryctolagus cuniculus, Comparative Toxicogenomics Database, MeSH C024836

Interactions in context:
- CYP1A1 protein results in increased hydroxylation of 4-nitrophenol (PMID 15012901)
- ST1A8 protein results in increased sulfation of 4-nitrophenol (PMID 11181495)
- UGT1-6 protein results in increased glucuronidation of 4-nitrophenol (PMID 8068691)
- UGT1A7 protein results in increased glucuronidation of 4-nitrophenol (PMID 9264550)
